iECBD_1354: Murein Recycling
Organism: Escherichia coli 'BL21-Gold(DE3)pLysS AG'
38 reactions and 29 genes.

1. D-alanine-D-alanine dipeptidase (ALAALAD), EC 3.4.13.22
   D-Alanyl-D-alanine + H2O => 2 D-Alanine  (cytosol)
   Genes: ECBD_2151

2. Murein D,D-endopeptidase (murein3px4p) (periplasm) (MDDEP2pp)
   H2O + Two disacharide linked murein units, tripeptide crosslinked tetrapeptide (A2pm->D-ala) (middle of chain) => Two linked disacharide tetrapeptide and tripeptide murein units (uncrosslinked, middle of chain)  (periplasm)
   Genes: ECBD_0560 or ECBD_1331 or ECBD_1524

3. Murein lytic transglycosylase (murein4p3p) (periplasm) (MLTGY2pp)
   Two linked disacharide tetrapeptide and tripeptide murein units (uncrosslinked, middle of chain) => N-Acetyl-D-glucosamine(anhydrous)N-Acetylmuramyl-tripeptide + N-Acetyl-D-glucosamine(anhydrous)N-Acetylmuramyl-tetrapeptide  (periplasm)
   Genes: ECBD_2429 or ECBD_1126 or ECBD_0776 or ECBD_3628 or ECBD_0909 or ECBD_1024

4. N-Acetyl-D-glucosamine(anhydrous)N-Acetylmuramyl-tripeptide amidase (periplasm) (AGM3PApp)
   N-Acetyl-D-glucosamine(anhydrous)N-Acetylmuramyl-tripeptide + H2O => L-alanine-D-glutamate-meso-2,6-diaminoheptanedioate + N-Acetyl-D-glucosamine(anhydrous)N-Acetylmuramic acid  (periplasm)
   Genes: ECBD_1247 or ECBD_0908 or ECBD_3865

5. Tripeptide (LalaDgluMdap) transport via ABC system (periplasm) (3PEPTabcpp)
   L-alanine-D-glutamate-meso-2,6-diaminoheptanedioate [periplasm] + ATP [cytosol] + H2O [cytosol] => L-alanine-D-glutamate-meso-2,6-diaminoheptanedioate [cytosol] + ADP [cytosol] + H+ [cytosol] + Phosphate [cytosol]
   Genes: ECBD_2287 and ECBD_2378 and ECBD_2377 and ECBD_2376 and ECBD_2375

6. L-alanyl-gamma-D-glutamyl-meso-diaminopimelate hydrolase (LADGMDH)
   L-alanine-D-glutamate-meso-2,6-diaminoheptanedioate + H2O => Meso-2,6-Diaminoheptanedioate + L-alanine-D-glutamate  (cytosol)
   Genes: ECBD_2291

7. L-alanyl-gamma-glutamate epimerase (ALAGLUE), EC 5.1.1.20
   L-alanine-D-glutamate <=> L-alanine-L-glutamate  (cytosol)
   Genes: ECBD_2292

8. L-alanyl-gamma-L-glutamate peptidase (LALGP), EC 3.4.13.18
   L-alanine-L-glutamate + H2O => L-Alanine + L-Glutamate  (cytosol)
   Genes: ECBD_3384

9. UDP-N-acetylmuramate:L-alanyl-gamma-D-glutamyl-meso-diaminopimelate ligase (UM3PL)
   L-alanine-D-glutamate-meso-2,6-diaminoheptanedioate + ATP + UDP-N-acetylmuramate => ADP + H+ + Phosphate + UDP-N-acetylmuramoyl-L-alanyl-D-gamma-glutamyl-meso-2,6-diaminopimelate  (cytosol)
   Genes: ECBD_3801

10. GlcNAc-anhMurNAc transport in via proton symport (periplasm) (AGMt2pp)
   N-Acetyl-D-glucosamine(anhydrous)N-Acetylmuramic acid [periplasm] + H+ [periplasm] => N-Acetyl-D-glucosamine(anhydrous)N-Acetylmuramic acid [cytosol] + H+ [cytosol]
   Genes: ECBD_3225

11. N-Acetyl-D-glucosamine(anhydrous)N-Acetylmuramyl beta -1,4-N-acetylglucosaminidase (AGMH)
   N-Acetyl-D-glucosamine(anhydrous)N-Acetylmuramic acid + H2O => N-Acetyl-D-glucosamine + 1,6-anhydrous-N-Acetylmuramate  (cytosol)
   Genes: ECBD_2494

12. N-acetylglucosamine kinase (ACGAMK), EC 2.7.1.59
   N-Acetyl-D-glucosamine + ATP => N-Acetyl-D-glucosamine 6-phosphate + ADP + H+  (cytosol)
   Genes: nagK

13. 1,6-anhydrous-N-Acetylmuramate kinase (ANHMK)
   1,6-anhydrous-N-Acetylmuramate + ATP + H2O => N-acetylmuramate 6-phosphate + ADP + H+  (cytosol)
   Genes: ECBD_2003

14. GlcNAc-anhMurNAc tripeptide transport in via proton symport (periplasm) (AGM3Pt2pp)
   N-Acetyl-D-glucosamine(anhydrous)N-Acetylmuramyl-tripeptide [periplasm] + H+ [periplasm] => N-Acetyl-D-glucosamine(anhydrous)N-Acetylmuramyl-tripeptide [cytosol] + H+ [cytosol]
   Genes: ECBD_3225

15. N-Acetyl-D-glucosamine(anhydrous)N-Acetylmuramyl-tripeptide amidase (AGM3PA)
   N-Acetyl-D-glucosamine(anhydrous)N-Acetylmuramyl-tripeptide + H2O => L-alanine-D-glutamate-meso-2,6-diaminoheptanedioate + N-Acetyl-D-glucosamine(anhydrous)N-Acetylmuramic acid  (cytosol)
   Genes: ECBD_3509

16. N-Acetyl-D-glucosamine(anhydrous)N-Acetylmuramyl-tripeptide beta -1,4-N-acetylglucosaminidase (AGM3PH)
   N-Acetyl-D-glucosamine(anhydrous)N-Acetylmuramyl-tripeptide + H2O => N-Acetyl-D-glucosamine + 1,6-anhydrous-N-Acetylmuramyl-tripeptide  (cytosol)
   Genes: ECBD_2494

17. Anhydrous-N-Acetylmuramyl-tripeptide amidase (AM3PA)
   1,6-anhydrous-N-Acetylmuramyl-tripeptide + H2O => L-alanine-D-glutamate-meso-2,6-diaminoheptanedioate + 1,6-anhydrous-N-Acetylmuramate  (cytosol)
   Genes: ECBD_3509

18. N-Acetyl-D-glucosamine(anhydrous)N-Acetylmuramyl-tetrapeptide amidase (periplasm) (AGM4PApp)
   N-Acetyl-D-glucosamine(anhydrous)N-Acetylmuramyl-tetrapeptide + H2O => L-alanine-D-glutamate-meso-2,6-diaminoheptanedioate-D-alanine + N-Acetyl-D-glucosamine(anhydrous)N-Acetylmuramic acid  (periplasm)
   Genes: ECBD_1247 or ECBD_0908 or ECBD_3865

19. Tetrapeptide L,D-carboxypeptidase (periplasm) (4PCPpp)
   L-alanine-D-glutamate-meso-2,6-diaminoheptanedioate-D-alanine + H2O => L-alanine-D-glutamate-meso-2,6-diaminoheptanedioate + D-Alanine  (periplasm)

20. Tetrapeptide (LalaDgluMdapDala) transport via ABC system (periplasm) (4PEPTabcpp)
   L-alanine-D-glutamate-meso-2,6-diaminoheptanedioate-D-alanine [periplasm] + ATP [cytosol] + H2O [cytosol] => L-alanine-D-glutamate-meso-2,6-diaminoheptanedioate-D-alanine [cytosol] + ADP [cytosol] + H+ [cytosol] + Phosphate [cytosol]
   Genes: ECBD_2379 and ECBD_2378 and ECBD_2377 and ECBD_2376 and ECBD_2375

21. Tetrapeptide L,D-carboxypeptidase (4PCP)
   L-alanine-D-glutamate-meso-2,6-diaminoheptanedioate-D-alanine + H2O => L-alanine-D-glutamate-meso-2,6-diaminoheptanedioate + D-Alanine  (cytosol)
   Genes: ECBD_2430

22. UDP-N-acetylmuramate:L-alanyl-gamma-D-glutamyl-meso-diaminopimelate-D-alanine ligase (UM4PL)
   L-alanine-D-glutamate-meso-2,6-diaminoheptanedioate-D-alanine + ATP + UDP-N-acetylmuramate => ADP + H+ + Phosphate + UDP-N-acetylmuramoyl-L-alanyl-D-gamma-glutamyl-meso-2,6-diaminopimelate-D-alanine  (cytosol)
   Genes: ECBD_3801

23. UDP-N-acetylmuramoyl-L-alanyl-D-gamma-glutamyl-meso-2,6-diaminopimelate-D-alanine L,D-carboxypeptidase (UM4PCP)
   H2O + UDP-N-acetylmuramoyl-L-alanyl-D-gamma-glutamyl-meso-2,6-diaminopimelate-D-alanine => D-Alanine + UDP-N-acetylmuramoyl-L-alanyl-D-gamma-glutamyl-meso-2,6-diaminopimelate  (cytosol)
   Genes: ECBD_2430

24. N-Acetyl-D-glucosamine(anhydrous)N-Acetylmuramyl-tetrapeptide L,D-carboxypeptidase (periplasmic) (AGM4PCPpp)
   N-Acetyl-D-glucosamine(anhydrous)N-Acetylmuramyl-tetrapeptide + H2O => D-Alanine + N-Acetyl-D-glucosamine(anhydrous)N-Acetylmuramyl-tripeptide  (periplasm)

25. GlcNAc-anhMurNAc tetrapeptide transport in via proton symport (periplasm) (AGM4Pt2pp)
   N-Acetyl-D-glucosamine(anhydrous)N-Acetylmuramyl-tetrapeptide [periplasm] + H+ [periplasm] => N-Acetyl-D-glucosamine(anhydrous)N-Acetylmuramyl-tetrapeptide [cytosol] + H+ [cytosol]
   Genes: ECBD_3225

26. N-Acetyl-D-glucosamine(anhydrous)N-Acetylmuramyl-tetrapeptide amidase (AGM4PA)
   N-Acetyl-D-glucosamine(anhydrous)N-Acetylmuramyl-tetrapeptide + H2O => L-alanine-D-glutamate-meso-2,6-diaminoheptanedioate-D-alanine + N-Acetyl-D-glucosamine(anhydrous)N-Acetylmuramic acid  (cytosol)
   Genes: ECBD_3509

27. N-Acetyl-D-glucosamine(anhydrous)N-Acetylmuramyl-tetrapeptide L,D-carboxypeptidase (AGM4PCP)
   N-Acetyl-D-glucosamine(anhydrous)N-Acetylmuramyl-tetrapeptide + H2O => D-Alanine + N-Acetyl-D-glucosamine(anhydrous)N-Acetylmuramyl-tripeptide  (cytosol)
   Genes: ECBD_2430

28. N-Acetyl-D-glucosamine(anhydrous)N-Acetylmuramyl-tetrapeptide beta -1,4-N-acetylglucosaminidase (AGM4PH)
   N-Acetyl-D-glucosamine(anhydrous)N-Acetylmuramyl-tetrapeptide + H2O => N-Acetyl-D-glucosamine + 1,6-anhydrous-N-Acetylmuramyl-tetrapeptide  (cytosol)
   Genes: ECBD_2494

29. Anhydrous-N-Acetylmuramyl-tetrapeptide amidase (AM4PA)
   1,6-anhydrous-N-Acetylmuramyl-tetrapeptide + H2O => L-alanine-D-glutamate-meso-2,6-diaminoheptanedioate-D-alanine + 1,6-anhydrous-N-Acetylmuramate  (cytosol)
   Genes: ECBD_3509

30. Anhydrous-N-Acetylmuramyl-tetrapeptide L,D-carboxypeptidase (AM4PCP)
   1,6-anhydrous-N-Acetylmuramyl-tetrapeptide + H2O => D-Alanine + 1,6-anhydrous-N-Acetylmuramyl-tripeptide  (cytosol)
   Genes: ECBD_2430

31. Murein D,D-endopeptidase (murein5px4p) (periplasm) (MDDEP3pp)
   H2O + Two disacharide linked murein units, pentapeptide crosslinked tetrapeptide (A2pm->D-ala) (middle of chain) => Two linked disacharide pentapeptide and tetrapeptide murein units (uncrosslinked, middle of chain)  (periplasm)
   Genes: ECBD_0560 or ECBD_1331 or ECBD_1524

32. Murein D,D-endopeptidase (murein4px4px4p) (periplasm) (MDDEP4pp)
   H2O + Three disacharide linked murein units (tetrapeptide crosslinked tetrapeptide (A2pm->D-ala) & tetrapeptide corsslinked tetrapeptide (A2pm->D-ala)) (middle of chain) => Three disacharide linked murein units (tetrapeptide crosslinked tetrapeptide (A2pm->D-ala), one uncrosslinked tetrapaptide) (middle of chain)  (periplasm)
   Genes: ECBD_0560 or ECBD_1331 or ECBD_1524

33. Murein lytic transglycosylase (murein4px4p4p) (periplasm) (MLTGY4pp)
   Three disacharide linked murein units (tetrapeptide crosslinked tetrapeptide (A2pm->D-ala), one uncrosslinked tetrapaptide) (middle of chain) => N-Acetyl-D-glucosamine(anhydrous)N-Acetylmuramyl-tetrapeptide + Two disacharide linked murein units, tetrapeptide corsslinked tetrapeptide (A2pm->D-ala) (middle of chain)  (periplasm)
   Genes: ECBD_1024 or ECBD_2429 or ECBD_0776 or ECBD_1126 or ECBD_3628 or ECBD_0909

34. Murein D,D-endopeptidase (murein4px4p) (periplasm) (MDDEP1pp)
   H2O + Two disacharide linked murein units, tetrapeptide corsslinked tetrapeptide (A2pm->D-ala) (middle of chain) => Two linked disacharide tetrapeptide murein units (uncrosslinked, middle of chain)  (periplasm)
   Genes: ECBD_0560 or ECBD_1331 or ECBD_1524

35. Murein lytic transglycosylase (murein4p4p) (periplasm) (MLTGY1pp)
   Two linked disacharide tetrapeptide murein units (uncrosslinked, middle of chain) => 2 N-Acetyl-D-glucosamine(anhydrous)N-Acetylmuramyl-tetrapeptide  (periplasm)
   Genes: ECBD_1126 or ECBD_0776 or ECBD_3628 or ECBD_0909 or ECBD_1024 or ECBD_2429

36. Murein L,D-endopeptidase (murein3px3p) (periplasm) (MLDEP1pp)
   H2O + Two disacharide linked murein units, tripeptide crosslinked tripeptide (A2pm->A2pm) (middle of chain) => Two linked disacharide tripeptide murein units (uncrosslinked, middle of chain)  (periplasm)

37. Murein lytic transglycosylase (murein3p3p) (periplasm) (MLTGY3pp)
   Two linked disacharide tripeptide murein units (uncrosslinked, middle of chain) => 2 N-Acetyl-D-glucosamine(anhydrous)N-Acetylmuramyl-tripeptide  (periplasm)
   Genes: ECBD_2429 or ECBD_0776 or ECBD_1126 or ECBD_3628 or ECBD_0909 or ECBD_1024

38. Murein L,D-endopeptidase (murein5px3p) (periplasm) (MLDEP2pp)
   H2O + Two disacharide linked murein units, pentapeptide corsslinked tripeptide (A2pm->A2pm) (middle of chain) => Two linked disacharide pentapeptide and tripeptide murein units (uncrosslinked, middle of chain)  (periplasm)